Enzyme: (R)-pantolactone dehydrogenase (flavin)
EC 1.1.99.27
Class: Oxidoreductases > Acting on the CH-OH group of donors > With unknown physiological acceptors
Systematic name: (R)-pantolactone:acceptor oxidoreductase (flavin-containing)
Also called: 2-dehydropantolactone reductase (flavin); 2-dehydropantoyl-lactone reductase (flavin); (R)-pantoyllactone dehydrogenase (flavin)

Reaction:
- (R)-pantolactone + acceptor = 2-dehydropantolactone + reduced acceptor

Reactions in KEGG:
- (R)-Pantolactone + Acceptor <=> Dihydro-4,4-dimethyl-2,3-furandione + Reduced acceptor (R03156)

Substrates:
- (R)-pantolactone; acceptor

Products:
- 2-dehydropantolactone; reduced acceptor

Comment:
- High specificity for (R)-pantolactone. Phenazine methosulfate (PMS) can act as acceptor. The enzyme has been studied in the bacterium Nocardia asteroides and shown to be membrane-bound and induced by 1,2-propanediol. The FMN cofactor is non-covalently bound.

History:
- EC 1.1.99.27 created 1999

References:
- Kataoka M et al. Purification and characterization of a novel FMN-dependent enzyme. Membrane-bound L-(+)-pantoyl lactone dehydrogenase from Nocardia asteroides. Eur J Biochem 204:799-806 (1992) PMID:1541293
